A compound

Properties:
* Formula: C26H40N7O19P3S
* Exact mass: 879.1313
* Mol weight: 879.62

Reactions:
* Mesaconate + CoA <=> this compound + H2O (R03695)
* L-erythro-3-Methylmalyl-CoA <=> this compound + H2O (R05076, EC 4.2.1.148)
* this compound <=> 3-Methylfumaryl-CoA (R09283, EC 5.4.1.3)
* (2S)-Methylsuccinyl-CoA + Electron-transferring flavoprotein <=> this compound + Reduced electron-transferring flavoprotein (R09293, EC 1.3.8.12)
* Succinyl-CoA + Mesaconate <=> Succinate + this compound (R10904, EC 2.8.3.26)

Pathways:
* Glyoxylate and dicarboxylate metabolism (map00630)
* C5-Branched dibasic acid metabolism (map00660)
* Carbon fixation pathways in prokaryotes (map00720)
* Metabolic pathways (map01100)
* Microbial metabolism in diverse environments (map01120)
* Carbon metabolism (map01200)

Modules:
* Ethylmalonyl pathway (M00373)
* 3-Hydroxypropionate bi-cycle (M00376)
* Methylaspartate cycle (M00740)

Classification:
* Lipids > FA  Fatty acyls > FA07 Fatty esters > FA0705 Fatty acyl CoAs

Name of this compound: 2-Methylfumaryl-CoA
KEGG compound C06028
Also called: Mesaconyl-CoA; Mesaconyl-C1-CoA; (E)-3-Carboxy-2-methylprop-2-enoyl-CoA

Cross-references:
* PubChem: 8300
* ChEBI: 27969
* LIPIDMAPS: LMFA07050349
* PDB-CCD: OA9[PDBj]
* J-GLOBAL: J2.760.962G
